Regulon: Lysine regulon
Organism: Lactobacillus salivarius subsp. salivarius UCC118
Source: RegPrecise 3
Regulator type: RNA regulatory element
Size: 1 genes in 1 operons
Method: comparative genomics reconstruction; positions are relative to the first gene's start codon
Biological process: Lysine biosynthesis
Effector: Lysine
Regulator family: RF00168
Regulog: Lysine - Lactobacillaceae

Regulated operons:
- lysP. Element: CGTCGAACAGAGGTC... at -294 (score 120.7). Genes: lysP (LSL_0188): Lysine-specific permease.
